protein chibby 1
KEGG ortholog K23402
Symbol: CBY1

Pathways:
* Wnt signaling pathway (map04310)

Functional classification:
* KEGG Orthology (KO) > Brite Hierarchies > Protein families: signaling and cellular processes > Cilium and associated proteins
* Cilium and associated proteins > Primary cilia and associated proteins > Other primary cilia associated proteins

Genes in model organisms:
* Homo sapiens (human): CBY1
* Mus musculus (house mouse): Cby1
* Drosophila melanogaster (fruit fly): Cby
* Rattus norvegicus (rat): Cby1
* Danio rerio (zebrafish): cby1

Cross-references:
* GO: 0008013

References:
* Takemaru K et al. Chibby, a nuclear beta-catenin-associated antagonist of the Wnt/Wingless pathway. Nature 422:905-9 (2003) PMID:12712206
